Automatic matches of the figure's words to Homo sapiens gene names (unchecked): MASTL, ENSA, CDK1

Caption: Proposed model showing the connecting link between AKT and MASTL signaling during mitosis. Activation of the PI3K pathway leads to the phosphorylation and activation of AKT. Activated AKT, in turn, leads to the phosphorylation of MASTL at residue T299, thereby leading to MASTL activation. Once activated, MASTL leads to the phosphorylation of ENSA, resulting in the inactivation of PP2A-B55δ, a regulatory B subunit of PP2A. As a result, the CDK1-cyclin B complex remains activated, leading to the phosphorylation of numerous substrates, including MASTL, which plays an important role in the entry and progression of the cells into mitosis through PP2A inhibition.
Paper: AKT Regulates Mitotic Progression of Mammalian Cells by Phosphorylating MASTL, Leading to Protein Phosphatase 2A Inactivation. Irfana Reshi, et al. Mol Cell Biol. 2020 May;40(10):e00366-18. PMC7189101, F10
Pathway figure: Proposed model showing the connecting link between AKT and MASTL signaling during mitosis
